Atenolol degradation pathway (EAWAG Biocatalysis/Biodegradation Database)

Atenolol is one of the most commonly prescribed cardioselective b-adrenergic blockers, used in antihypertensive, antianginal and antiarrhythmic treatment. After human consumption, it is excreted via urine mainly as an unchanged compound (90%), with a small percentage of atenolol glucuronide (0.8–4.4%) and hydroxyatenolol (1.1–4.4%, hydroxylation of the benzylic position) (Radjenovic et al., 2008).
Atenolol has been found to be partially removed in wastewater treatment plants, which has been shown to be mainly due to biotransformation. In laboratory studies with sludge from both the aerobic stages of full-scale conventional activated sludge treatment plants and sludge from a laboratory-scale membrane bioreactor, it was shown to be quantitatively transformed to the carboxylic acid product of primary amide hydrolysis, atenolol acid (Radjenovic et al., 2008; Helbling et al., 2010). Atenolol acid has been observed to be further degraded, but so far no products of further transformation have been identified.

Reactions in order from the starting compound:
1. atenolol amidohydrolase (EC 3.5.1.-): Atenolol (CC(C)NCC(O)COc1ccc(CC(N)=O)cc1) + H2O => Atenolol acid (CC(C)NCC(O)COc1ccc(CC([O-])=O)cc1) + NH4+; rule bt0027: primary Amide to Carboxylate; reference: Helbling DE, Hollender J, Kohler HP, Singer H, Fenner K. Environ Sci Technol (2010) 44(17): 6621-7.

Text map:
                        Atenolol
Aerobic mixed culture
from activated sludge treatment
|
| atenolol
| amidohydrolase
|
v
Atenolol acid